Curated chemical-gene interactions, Comparative Toxicogenomics Database
Organism: Homo sapiens

The compound results in increased expression of protein:
- CDKN1A, CDKN2A, TP53 (PMID 21573189)

The compound results in decreased activity of protein:
- HDAC1, HDAC2, HDAC3 (PMID 15103026)

The compound results in increased phosphorylation of protein:
- MAPK1, MAPK3 (PMID 15103026)
- RB1 (PMID 21573189)

The compound results in decreased expression of mRNA:
- ESR1 (PMID 20049119)
- PMF1 (PMID 15103026)

The compound results in decreased expression of protein:
- ESR1 (PMID 20049119)
- NFE2L2 (PMID 21573189)

The compound results in increased expression of mRNA:
- PIP, PLK2 (PMID 15103026)

The compound results in increased activity of protein:
- ELK1 (PMID 15103026)

The compound results in increased acetylation of protein:
- H4C16 (PMID 15103026)

Interactions in context:
- the compound promotes the reaction [Promegestone results in increased expression of ACSL1 mRNA] (PMID 15103026)
- [Promegestone co-treated with the compound] results in increased expression of AP1G1 mRNA (PMID 15103026)
- 2-(4-morpholinyl)-8-phenyl-4H-1-benzopyran-4-one inhibits the reaction [the compound promotes the reaction [Testosterone results in increased activity of AR protein]] (PMID 18486176)
- the compound inhibits the reaction [bicalutamide inhibits the reaction [Testosterone results in increased activity of AR protein]] (PMID 18486176)
- the compound inhibits the reaction [Linuron inhibits the reaction [Testosterone results in increased activity of AR protein]] (PMID 18486176)
- the compound inhibits the reaction [vinclozolin inhibits the reaction [Testosterone results in increased activity of AR protein]] (PMID 18486176)
- the compound promotes the reaction [Metribolone results in increased activity of AR protein] (PMID 15103026)
- the compound promotes the reaction [Testosterone results in increased activity of AR protein] (PMID 18486176)
- tyrphostin A23 inhibits the reaction [the compound promotes the reaction [Testosterone results in increased activity of AR protein]] (PMID 18486176)
- [1-aminomethylphosphonic acid co-treated with the compound] results in decreased expression of BIRC2 protein (PMID 26006246)
- [1-aminomethylphosphonic acid co-treated with the compound] results in decreased expression of BIRC3 protein (PMID 26006246)
- [1-aminomethylphosphonic acid co-treated with the compound] results in increased cleavage of and results in increased activity of CASP3 protein (PMID 26006246)
- [1-aminomethylphosphonic acid co-treated with the compound] results in increased cleavage of and results in increased activity of CASP7 protein (PMID 26006246)
- [1-aminomethylphosphonic acid co-treated with the compound] results in increased expression of CASP9 protein (PMID 26006246)
- [1-aminomethylphosphonic acid co-treated with the compound] results in decreased expression of CCND3 protein (PMID 26006246)
- [1-aminomethylphosphonic acid co-treated with the compound] results in increased expression of CDKN1A protein (PMID 26006246)
- withanone inhibits the reaction [the compound results in increased expression of CDKN1A protein] (PMID 21573189)
- withanone inhibits the reaction [the compound results in increased expression of CDKN2A protein] (PMID 21573189)
- the compound promotes the reaction [Promegestone results in increased expression of DLG5 mRNA] (PMID 15103026)
- the compound promotes the reaction [EGF protein results in increased activity of ELK1 protein] (PMID 15103026)
- U 0126 inhibits the reaction [the compound promotes the reaction [EGF protein results in increased activity of ELK1 protein]] (PMID 15103026)
- U 0126 inhibits the reaction [the compound results in increased activity of ELK1 protein] (PMID 15103026)
- the compound inhibits the reaction [Estradiol results in increased activity of ESR1 protein] (PMID 20049119)
- the compound promotes the reaction [Estradiol results in increased activity of ESR1 protein] (PMID 15103026, 18486176)
- the compound promotes the reaction [Tamoxifen results in increased activity of ESR1 protein] (PMID 15103026)
- afimoxifene inhibits the reaction [the compound promotes the reaction [Estradiol results in increased activity of ESR2 protein]] (PMID 15103026)
- Fulvestrant inhibits the reaction [the compound promotes the reaction [Estradiol results in increased activity of ESR2 protein]] (PMID 15103026)
- the compound promotes the reaction [Estradiol results in increased activity of ESR2 protein] (PMID 15103026, 18486176)
- the compound promotes the reaction [Promegestone results in increased expression of GLUL mRNA] (PMID 15103026)
- the compound promotes the reaction [Promegestone results in increased expression of GPSM2 mRNA] (PMID 15103026)
- U 0126 inhibits the reaction [the compound results in increased phosphorylation of MAPK1 protein] (PMID 18486176)
- U 0126 inhibits the reaction [the compound results in increased phosphorylation of MAPK3 protein] (PMID 18486176)
- the compound promotes the reaction [Promegestone results in increased expression of MT1B mRNA] (PMID 15103026)
- the compound promotes the reaction [Promegestone results in increased expression of MT1L mRNA] (PMID 15103026)
- the compound promotes the reaction [Promegestone results in increased expression of MT1X mRNA] (PMID 15103026)
- the compound promotes the reaction [Promegestone results in increased expression of MT2A mRNA] (PMID 15103026)
- the compound inhibits the reaction [Estradiol results in increased expression of MYC mRNA] (PMID 20049119)
- the compound promotes the reaction [Promegestone results in increased expression of MYO10 mRNA] (PMID 15103026)
- withanone inhibits the reaction [the compound results in decreased expression of NFE2L2 protein] (PMID 21573189)
- [1-aminomethylphosphonic acid co-treated with the compound] results in increased cleavage of PARP1 protein (PMID 26006246)
- the compound promotes the reaction [Promegestone results in increased activity of PGR protein] (PMID 15103026, 18486176)
- Mifepristone inhibits the reaction [the compound promotes the reaction [Promegestone results in increased activity of PGR protein]] (PMID 15103026)
- U 0126 inhibits the reaction [the compound promotes the reaction [Promegestone results in increased activity of PGR protein]] (PMID 15103026)
- the compound inhibits the reaction [Estradiol results in increased expression of PRSS23 mRNA] (PMID 20049119)
- the compound promotes the reaction [Promegestone results in increased expression of QSOX1 mRNA] (PMID 15103026)
- withanone inhibits the reaction [the compound results in increased phosphorylation of RB1 protein] (PMID 21573189)
- the compound promotes the reaction [Promegestone results in increased expression of RBBP7 mRNA] (PMID 15103026)
- the compound promotes the reaction [Promegestone results in increased expression of S100P mRNA] (PMID 15103026)
- the compound promotes the reaction [Triiodothyronine results in increased activity of THRB protein] (PMID 15103026, 18486176)
- [Promegestone co-treated with the compound] results in increased expression of TIGAR mRNA (PMID 15103026)
- withanone inhibits the reaction [the compound results in increased expression of TP53 protein] (PMID 21573189)

Effects on cell and tissue processes:
- the compound results in increased negative regulation of mitotic cell cycle, in Prostate, Cell Line, Tumor (PMID 26006246)
- the compound results in increased negative regulation of mitotic cell cycle, in Fibroblasts, Cell Line (PMID 21573189)
- withanone inhibits the reaction [the compound results in increased negative regulation of mitotic cell cycle], in Fibroblasts, Cell Line (PMID 21573189)
- the compound promotes the reaction [1-aminomethylphosphonic acid results in increased positive regulation of apoptotic process], in Prostate, Cell Line, Tumor (PMID 26006246)
- the compound results in increased positive regulation of apoptotic process, in Prostate, Cell Line, Tumor (PMID 26006246)
- the compound results in increased positive regulation of cellular senescence, in Fibroblasts, Cell Line (PMID 21573189)
- withanone inhibits the reaction [the compound results in increased positive regulation of cellular senescence], in Fibroblasts, Cell Line (PMID 21573189)
- [the compound results in increased abundance of Reactive Oxygen Species] which affects regulation of mitochondrial membrane potential, in Fibroblasts, Cell Line (PMID 21573189)
- withanone inhibits the reaction [[the compound results in increased abundance of Reactive Oxygen Species] which affects regulation of mitochondrial membrane potential], in Fibroblasts, Cell Line (PMID 21573189)

Compound: methoxyacetic acid (MeSH C013598)
